D-galactose degradation V (Leloir pathway)

Source: MetaCyc pathway diagram

Processes:
1. β-D-galactose <=> α-D-galactose
   catalysed by: Mro [outer membrane-bounded periplasmic space]; GalM (inhibited by 2-deoxy-D-glucose, D-mannose); aldose 1-epimerase; GalM
2. α-D-galactose + ATP <=> ADP + H+ + α-D-galactose 1-phosphate
   catalysed by: galactokinase (needs or is activated by Mn2+, Mg2+, Co2+) (inhibited by Hg2+, Cu2+, Zn2+, ADP, α-D-galactose 1-phosphate); GalK; galactokinase; GalK (needs or is activated by 2-mercaptoethanol, Mg2+); galactokinase [cytoplasm]
3. UDP-α-D-glucose + α-D-galactose 1-phosphate <=> UDP-α-D-galactose + α-D-glucopyranose 1-phosphate
   catalysed by: galactose 1-phosphate uridyl transferase; GalT; galactose-1-phosphate uridylyltransferase
4. α-D-glucopyranose 1-phosphate <=> D-glucopyranose 6-phosphate
   catalysed by: Pgm (needs or is activated by α-glucose 1,6-bisphosphate, Mg2+, cys) (inhibited by dTDP, Be2+, acetyl-CoA, coenzyme A, Al3+, α-D-glucopyranose 1-phosphate, GTP, Fe2+, Cu+, Mn2+, α-glucose 1,6-bisphosphate, p-chloromercuribenzoate); phosphoglucomutase-1; PgmA; phosphoglucomutase; PGM 2 (needs or is activated by Mg2+); phosphoglucomutase-2 (inhibited by Li+); StpPGM; PGM 1 [cytoplasm]; PGM 2; AlgC; PgmA (needs or is activated by α-glucose 1,6-bisphosphate, Mg2+); phosphoglucomutase (needs or is activated by 1H-imidazole, Mg2+, α-glucose 1,6-bisphosphate, cys, his) (inhibited by vanadate); PgcA; PgmA (inhibited by β-D-fructose 2,6-bisphosphate)
5. UDP-α-D-glucose <=> UDP-α-D-galactose
   catalysed by: UgeA [cytoplasm]; UDP-glucose 4-epimerase; GalE; Rv3634c; GalE (needs or is activated by NAD+) (inhibited by 8-anilinonaphthalenesulfonate, p-(bromoacetamido)phenyl uridyl pyrophosphate, uridine-5'-diphosphate chloroacetol, UMP, uridine-5'-diphosphate bromoacetol, UDP-6-deoxy-α-D-galactose, P1-uridyl-P2-methyl diphosphate, P1-uridyl-P2-phenyl diphosphate); UDP-galactose 4-epimerase; UDP-glucose 4-epimerase (needs or is activated by NAD+) (inhibited by UDP-L-arabinose, UDP-N-acetyl-α-D-glucosamine, NADPH, NADH, UDP-α-D-xylose, UDP, UDP-α-D-glucuronate); UDP-galactose 4-epimerase (needs or is activated by NAD+) (inhibited by NADH)

Identifier: PWY66-422
